DNMT1-EHMT2-HDAC1-UHRF1 complex
Homo sapiens, CORUM

UHRF1 is responsible for regulating BRCA1 transcription by inducing DNA methylation and histone modifications via recruitment of transcriptional complex on the BRCA1 promoter. It is associated with epigenetic silencing of BRCA1 in sporadic breast cancer (PMID: 19943104).

Synonyms: UHRF1 complex; DNMT1-G9a-HDAC1-UHRF1 complex
Functions: DNA (cytosine-5-)-methyltransferase activity; nucleus; DNA replication; DNA-methyltransferase activity; histone H3K9 monomethyltransferase activity
Disease: BRCA1 mRNA is reduced in sporadic breast cancer cells (PMID: 19943104).
Drugs: The two DNMT inhibitors azacitidine (5-Aza) and decitabine are hypomethylating agents (HMAs) currently approved for clinical use (PMID: 29301553). They are the most commonly used nucleoside agents in cancer. After cellular uptake, the first limiting step is the ATP-dependent phosphorylation of nucleosides to form monophosphorylated nucleotides. These monophosphorylated nucleotides are incorporated into DNA in the place of cytosine. Then, DNMTs recognize the azacytosine-guanine dinucleotide and catalyze the methylation reaction by forming a covalent bond with the cytosine ring. The covalent complex at C6 cannot be resolved through b-elimination, because of the presence of a nitrogen atom at position 5. Covalently trapped DNMTs are degraded, resulting in the depletion of cellular DNMTs (PMID: 34452630).
Cell line: human sporadic breast tumors tissue, MCF-7 cell, normal breast tissues
Purification: western blot; chromatin immunoprecipitation assay
Reference: PMID 19943104

Subunits (4):
- DNMT1 (DNA methyltransferase 1): DNA (cytosine-5)-methyltransferase 1
- EHMT2 (euchromatic histone lysine methyltransferase 2): Histone-lysine N-methyltransferase EHMT2
- HDAC1 (histone deacetylase 1): Histone deacetylase 1
- UHRF1 (ubiquitin like with PHD and ring finger domains 1): E3 ubiquitin-protein ligase UHRF1
